L-proline biosynthesis in Brucella anthropi (strain ATCC 49188 / DSM 6882 / CCUG 24695 / JCM 21032 / LMG 3331 / NBRC 15819 / NCTC 12168 / Alc 37) (Ochrobactrum anthropi)

Class: Amino-acid biosynthesis

Sub-pathway: L-glutamate 5-semialdehyde from L-glutamate
Step 1 of 2: Glutamate 5-kinase, gene proB (Oant_1055), UniProt A6WXS1, EC 2.7.2.11
  L-glutamate + ATP = L-glutamyl 5-phosphate + ADP [RHEA:14877]
  Location: Cytoplasm
  Evidence for the pathway: by sequence model
Step 2 of 2: Gamma-glutamyl phosphate reductase, gene proA (Oant_1056), UniProt A6WXS2, EC 1.2.1.41
  L-glutamate 5-semialdehyde + phosphate + NADP(+) = L-glutamyl 5-phosphate + NADPH + H(+) [RHEA:19541]
  Location: Cytoplasm
  Evidence for the pathway: by sequence model
